Reaction: octanoyl-CoA (MNXM1093479) + 5 NADH (MNXM10) + 5 acetyl-CoA (MNXM1104266) + 2 FADH2 (MNXM1105762) + 9 H(+) (MNXM1) = (9Z,12Z,15Z)-octadecatrienoyl-CoA (MNXM1104785) + 2 FAD (MNXM1364149) + 5 CoA (MNXM727276) + 5 NAD(+) (MNXM8) + 5 H2O (WATER)
Mass and charge balanced.
Compounds:
- octanoyl-CoA (MNXM1093479; chebi:57386), C29H46N7O17P3S, charge -4, SMILES CCCCCCCC(=O)SCCNC(=O)CCNC(=O)[C@H](O)C(C)(C)COP(=O)([O-])OP(=O)([O-])OC[C@H]1O[C@@H](N2C=NC3=C2N=CN=C3N)[C@H](O)[C@@H]1OP(=O)([O-])[O-]
- NADH (MNXM10; chebi:57945), C21H27N7O14P2, charge -2, SMILES NC(=O)C1=CN([C@@H]2O[C@H](COP(=O)([O-])OP(=O)([O-])OC[C@H]3O[C@@H](N4C=NC5=C4N=CN=C5N)[C@H](O)[C@@H]3O)[C@@H](O)[C@H]2O)C=CC1
- acetyl-CoA (MNXM1104266; chebi:57288), C23H34N7O17P3S, charge -4, SMILES CC(=O)SCCNC(=O)CCNC(=O)[C@H](O)C(C)(C)COP(=O)([O-])OP(=O)([O-])OC[C@H]1O[C@@H](N2C=NC3=C2N=CN=C3N)[C@H](O)[C@@H]1OP(=O)([O-])[O-]
- FADH2 (MNXM1105762; chebi:58307), C27H33N9O15P2, charge -2, SMILES CC1=CC2=C(C=C1C)N(C[C@H](O)[C@H](O)[C@H](O)COP(=O)([O-])OP(=O)([O-])OC[C@H]1O[C@@H](N3C=NC4=C3N=CN=C4N)[C@H](O)[C@@H]1O)C1=C(N2)C(=O)NC(=O)N1
- H(+) (MNXM1; mnx:PROTON), H, charge 1, SMILES [H+]
- (9Z,12Z,15Z)-octadecatrienoyl-CoA (MNXM1104785; chebi:74034), C39H60N7O17P3S, charge -4, SMILES CC/C=C\C/C=C\C/C=C\CCCCCCCC(=O)SCCNC(=O)CCNC(=O)[C@H](O)C(C)(C)COP(=O)([O-])OP(=O)([O-])OC[C@H]1O[C@@H](N2C=NC3=C2N=CN=C3N)[C@H](O)[C@@H]1OP(=O)([O-])[O-]
- FAD (MNXM1364149; chebi:57692), C27H33N9O15P2, charge 0, SMILES CC1=CC2=C(C=C1C)N(C[C@H](O)[C@H](O)[C@H](O)COP(=O)(O)OP(=O)(O)OC[C@H]1O[C@@H](N3C=NC4=C3N=CN=C4N)[C@H](O)[C@@H]1O)C1=NC(=O)NC(=O)C1=N2
- CoA (MNXM727276; chebi:57287), C21H32N7O16P3S, charge -4, SMILES CC(C)(COP(=O)([O-])OP(=O)([O-])OC[C@H]1O[C@@H](N2C=NC3=C2N=CN=C3N)[C@H](O)[C@@H]1OP(=O)([O-])[O-])[C@@H](O)C(=O)NCCC(=O)NCCS
- NAD(+) (MNXM8; chebi:57540), C21H26N7O14P2, charge -1, SMILES NC(=O)C1=CC=C[N+]([C@@H]2O[C@H](COP(=O)([O-])OP(=O)([O-])OC[C@H]3O[C@@H](N4C=NC5=C4N=CN=C5N)[C@H](O)[C@@H]3O)[C@@H](O)[C@H]2O)=C1
- H2O (WATER; mnx:WATER), H2O, charge 0, SMILES [H]O[H]

The same reaction in each source database:
- BiGG: 5 Acetyl-CoA + 2 Flavin adenine dinucleotide reduced + 5 H+ + 5 Nicotinamide adenine dinucleotide - reduced + Octanoyl-CoA (n-C8:0CoA) = 5 Coenzyme A + 2 Flavin adenine dinucleotide oxidized + 5 H2O H2O + 5 Nicotinamide adenine dinucleotide + Alpha-Linolenoyl-CoA
- VMH: 5 Water + 5 Nicotinamide adenine dinucleotide + 5 Coenzyme A + 2 Flavin adenine dinucleotide oxidized + alpha-Linolenoyl-CoA => 5 h + 5 Nicotinamide adenine dinucleotide - reduced + 5 Acetyl-CoA + 2 Flavin adenine dinucleotide reduced + Octanoyl-CoA (n-C8:0CoA)

Names: Beta oxidation of fatty acid

Source identifiers: BiGG FAOXC183803m, VMH FAOXC183803m
MetaNetX MNXR99325
